Phosphatidylglycerol dioctadec-11-enoyl (cpd15541) in ModelSEED biochemistry

formula C42H78O10P, charge -1, mass 773.0

Synonyms: Phosphatidylglycerol (dioctadec-11-enoyl, n-C18:1)

BiGG pg181

Formed in:
- ATP + octadecenoate + 2-Acyl-sn-glycero-3-phosphoglycerol octadec-11-enoyl <=> PPi + AMP + Phosphatidylglycerol dioctadec-11-enoyl (rxn07966, EC 2.3.1.40)
- H2O + cardiolipin tetraoctadec-11-enoyl <=> 1,2-dioctadec-11-enoyl-sn-glycerol 3-phosphate + Phosphatidylglycerol dioctadec-11-enoyl (rxn08225)
- H2O [inside] + ATP [inside] + Phosphatidylglycerol dioctadec-11-enoyl [inside] => ADP [inside] + Phosphate [inside] + H+ [inside] + Phosphatidylglycerol dioctadec-11-enoyl [outside] (rxn09091)
- H2O + Phosphatidylglycerophosphate dioctadec-11-enoyl <=> Phosphate + H+ + Phosphatidylglycerol dioctadec-11-enoyl (rxn09107, EC 3.1.3.27)
Consumed in:
- 2 S-Adenosyl-L-methionine + Phosphatidylglycerol dioctadec-11-enoyl <=> 2 S-Adenosyl-homocysteine + 2 H+ + cyclopropane phosphatidylglycerol dioctadec-11,12-cyclo-anoyl (rxn08209, EC 2.1.1.79)
- 2 Phosphatidylglycerol dioctadec-11-enoyl <=> Glycerol + cardiolipin tetraoctadec-11-enoyl (rxn08232)
- 2-Acyl-sn-glycero-3-phosphoethanolamine octadec-11-enoyl + Phosphatidylglycerol dioctadec-11-enoyl <=> Glycerophosphoethanolamine + acyl phosphatidylglycerol octadec-11-enoyl (rxn08830)
- 2-Acyl-sn-glycero-3-phosphoglycerol octadec-11-enoyl + Phosphatidylglycerol dioctadec-11-enoyl <=> Glycerophosphoglycerol + acyl phosphatidylglycerol octadec-11-enoyl (rxn08837)
- H2O + Phosphatidylglycerol dioctadec-11-enoyl <=> H+ + octadecenoate + 2-Acyl-sn-glycero-3-phosphoglycerol octadec-11-enoyl (rxn09143, EC 3.1.1.32)
- H2O + Phosphatidylglycerol dioctadec-11-enoyl <=> H+ + octadecenoate + 1-Acyl-sn-glycero-3-phosphoglycerol octadec-11-enoyl (rxn09164, EC 3.1.1.4)